Organism: Saccharomyces cerevisiae S288C
Source: Gene Ontology annotations (SGD)

Activated targets (2):
- ADE4 (P04046), amidophosphoribosyltransferase: target of DNA-binding transcription activator activity, RNA polymerase II-specific, direct assay, PMID 1939099
- GAL11 (S000005411), Gal11p: target of DNA-binding transcription activator activity, RNA polymerase II-specific, physical interaction, PMID 19940160

Repressed targets (1):
- PHM8 (S000000839), bifunctional nucleotidase/lysophosphatidic acid phosphatase: target of negative regulation of transcription by RNA polymerase II, mutant phenotype, PMID 26979516

Regulon: GCN4 regulon
Regulator gene: S000000735, amino acid starvation-responsive transcription factor GCN4
